Organism: Rattus norvegicus
Source: CORUM
Cell line: brain
Purification: anti tag coimmunoprecipitation; mass spectrometry studies of complexes
Reference: PMID 16678097

Subunits (3):
- Amot (angiomotin): Angiomotin
- Arhgap17 (Rho GTPase activating protein 17): Rho GTPase-activating protein 17
- Pard3 (par-3 family cell polarity regulator): Partitioning defective 3 homolog

Complex: Amot-Arhgap17-Pard3 complex
The results confirm that Rich1, Amot, and Par-3 associate in vivo.
Synonyms: Rich1-Amot-Par-3 polarity complex
Functions: protein localization; GTPase activator activity; positive regulation of GTPase activity; G-protein coupled receptor signaling pathway; anisotropic cell growth; axis specification; cell-cell junction assembly; cell junction
